PDE6C (Homo sapiens): relations recorded in HumanCyc
The pairs below are inferred automatically from reactions and complexes. Any citations are for those, not for the pair itself.

PDE6C catalyses a step that follows the step catalysed by GUCY1A1 [PMID 1352257, 7601467, 7761400, 7777544, 7954658, 8786098 and 24 more]; GUCY1A2 [PMID 1352257, 7601467, 7761400, 7777544, 7954658, 8786098 and 24 more]; GUCY1B1 [PMID 1352257, 7601467, 7761400, 7777544, 7954658, 8786098 and 24 more]; GUCY1B2 [PMID 1352257, 7601467, 7761400, 7777544, 7954658, 8786098 and 24 more]; GUCY2C [PMID 1352257, 7601467, 7761400, 7777544, 7954658, 8786098 and 24 more]; GUCY2D [PMID 1352257, 7601467, 7761400, 7777544, 7954658, 8786098 and 24 more]; GUCY2F [PMID 1352257, 7601467, 7761400, 7777544, 7954658, 8786098 and 24 more]; NPR1 [PMID 1352257, 7601467, 7761400, 7777544, 7954658, 8786098 and 24 more]; NPR2.
PDE6C catalyses a step that precedes the step catalysed by GUK1 [PMID 8663313, 8786098, 8884271, 9210593, 9419816, 9624146 and 11 more]; NT5C2 [PMID 8450671, 8786098, 8884271, 9210593, 9419816, 9624146 and 12 more].
PDE6C controls consumption of 3',5'-cyclic GMP(1-) [PMID 8786098, 8884271, 9210593, 9419816, 9624146, 9716380 and 10 more].
PDE6C controls production of guanosine 5'-monophosphate(2-) [PMID 8786098, 8884271, 9210593, 9419816, 9624146, 9716380 and 10 more].